# PLAA, phospholipase A2-activating protein (Homo sapiens)

Lipid-related gene in the LIPID MAPS Proteome Database (LMP001728). Gene ID 9373. UniProt Q9Y263.

Synonyms: DOA1; PLA2P; PLAP
Alternate names: phospholipase A-2-activating protein; DOA1 homolog; phospholipase A2 activating protein
Map Location: 9p21
Function: Involved in the maintenance of ubiquitin levels.
Similarity: Belongs to the WD repeat PLAP family.
Similarity: Contains 1 PFU domain. {ECO
Similarity: Contains 1 PUL domain. {ECO
Similarity: Contains 6 ARM repeats.
Similarity: Contains 7 WD repeats. {ECO
Subunit: Interacts with ubiquitin. Interacts with VCP.
KEGG pathways: Protein processing in endoplasmic reticulum
GO function: phospholipase A2 activator activity (TAS)
GO process: inflammatory response (IEA); phospholipid metabolic process (TAS); signal transduction (TAS)
GO component: extracellular vesicular exosome (IDA)
Domains: Armadillo-type fold; PLAA family ubiquitin binding, PFU; PUL; WD40-repeat-containing domain; WD40/YVTN repeat-like-containing domain; WD40_repeat